Congenital central hypoventilation
Organism: Homo sapiens
Source: DisGeNet, disease

Members (7):
- ASCL1, BDNF, EDN3, GDNF, MYO1H, PHOX2B, RET